MNXR178363: RXN0-1137.c

Reaction: E2O-MONOMER + LIPOYL-ACP = SUCB-LIPOATE + ACP
Not balanced or not checked.
Compounds:
- E2O-MONOMER (MNXM511653; seedM:cpd29214)
- LIPOYL-ACP (MNXM732088; seedM:cpd29324)
- SUCB-LIPOATE (MNXM683023; seedM:cpd29576)
- ACP (MNXM740696; seedM:cpd11493)

The same reaction in each source database:
- ModelSEED rxn28555 (RXN0-1137.c): E2O-MONOMER + LIPOYL-ACP = ACP + SUCB-LIPOATE
